Ubiquinone biosynthesis in Botrytis cinerea (strain B05.10) (Noble rot fungus) (Botryotinia fuckeliana)

Class: Cofactor biosynthesis

Member: Ubiquinone biosynthesis protein coq4, mitochondrial, gene coq4, UniProt A6SS55, EC 4.1.1.130
  a 4-hydroxy-3-methoxy-5-(all-trans-polyprenyl)benzoate + H(+) = a 2-methoxy-6-(all-trans-polyprenyl)phenol + CO2 [RHEA:81179]
  Cofactors: Zn(2+)
  Location: Mitochondrion inner membrane; Peripheral membrane protein; Matrix side
  Evidence for the pathway: by sequence model
